MNXR142926: Mature Bacillus subtilis amylase exchange

Reaction: Mature Bacillus subtilis amylase (MNXM168298) [side 1] = Mature Bacillus subtilis amylase (MNXM168298) [side 2]
Mass and charge balanced. Transport between compartments.

The same reaction in each source database:
- BiGG EX_amylase_e (Mature Bacillus subtilis amylase exchange): Mature Bacillus subtilis amylase C3040H4569N861O981S11 [model boundary] = Mature Bacillus subtilis amylase C3040H4569N861O981S11 [extracellular]
